Organism: Homo sapiens
Source: UniProt tissue, tissue

Members (16):
1. ANLN, AURKA, CASS4, DIRAS3, EGLN2, EIF5A2, LIN28B, MMP27, MTA1, S100A8, S100A9, SLFN11, TFDP3, VTCN1, WDR45B, XRRA1

Category: Ovarian